Capecitabine Metabolism Pathway (SMP0000607, PW000583)

Organism: Homo sapiens
Category: Metabolite Pathway / Drug Metabolism

Description
Capecitabine is a fluoropyrimidine anticancer drug. After absorption, it is metabolized in the liver to the intermediate 5’-deoxy-5-fluorouridine, which is subsequently converted into 5-fluorouracil (5-FU) by intracellular thymidine phosphorylase. 5-FU exerts cytotoxic effects on the cell by direct incorporation into DNA and RNA as well as by inhibiting thymidylate synthase. Since thymidine phosphorylase is present at 3-10 fold higher concentration in cancer cells compared normal cells, capecitabine’s cytotoxic effect is selective for cancer cells.

Proteins
Thymidylate synthase (TYMS, P04818); Thymidine phosphorylase (TYMP, P19971); Sodium/nucleoside cotransporter 1 (SLC28A1, O00337); Cytidine deaminase (CDA, P32320); Liver carboxylesterase 1 (CES1, P23141)

Metabolites
5'-Deoxy-5-fluorouridine; 5-Deoxyribose-1-phosphate; Capecitabine; Fluorouracil; Meprobamate; Phosphate; Sodium; Water

Reactions and transport
1. Capecitabine + Water => Meprobamate + 5'-Deoxy-5-fluorouridine; catalysed by Liver carboxylesterase 1 (CES1), Cytidine deaminase (CDA); in Endoplasmic Reticulum Lumen
2. Transport: 5'-Deoxy-5-fluorouridine [Extracellular Space] + Sodium [Cytoplasm] => Sodium [Extracellular Space] + 5'-Deoxy-5-fluorouridine [Cytoplasm]; transporter: Sodium/nucleoside cotransporter 1 (SLC28A1)
3. 5'-Deoxy-5-fluorouridine + Phosphate => 5-Deoxyribose-1-phosphate + Fluorouracil; catalysed by Thymidine phosphorylase (TYMP); EC 2.4.2.4; in Cytoplasm

Regulation
Inhibition (-): Fluorouracil [Nucleus]; Thymidylate synthase (TYMS); Fluorouracil inhibition of Thymidylate synthase

Linked pathways
Fluorouracil inhibition of Thymidylate synthase

References
PMID 19247178, PMID 15763604, PMID 2987839, PMID 2243092, PMID 12706868, PMID 2467210, PMID 1580101, PMID 10591208, PMID 1918003, PMID 8218228, PMID 8406473, PMID 7923172, PMID 9878810, PMID 9596658, PMID 9124315, PMID 14702039